Menthyl salicylate Predicted Metabolism Pathway (SMP0174544)

Organism: Homo sapiens
Category: Metabolic

Summary:
Metabolites of Menthyl salicylate are predicted with biotransformer.

Proteins:
Cytochrome P450 3A4 (CYP3A4, P08684)

Compounds and other labels in the diagram:
Liver

References:
PMID 35536252, PMID 11181494, PMID 3460094, PMID 3267210